MNXR136226: anteisopentadecanoyl-CDPdiacylglycerol-serine O-phosphatidyltransferase

Reaction: CMP (MNXM1103302) + Dianteisopentadecanoylphosphatidylserine (MNXM11361) = L-serine (MNXM737787) + CDP-1,2-dianteisopentadecanoylglycerol (MNXM8378)
Not balanced or not checked.
EC numbers: 2.7.8.8 (CDP-diacylglycerol--serine O-phosphatidyltransferase)

The same reaction in each source database:
- ModelSEED rxn10230 (anteisopentadecanoyl-CDPdiacylglycerol-serine O-phosphatidyltransferase): L-Serine + CDP-1,2-dianteisopentadecanoylglycerol = CMP + 2 H+ + Dianteisopentadecanoylphosphatidylserine
